Pathway: glycolysis
Organism: Glycine max (Soybean) (Glycine hispida)

Class: Carbohydrate degradation

Sub-pathway: pyruvate from D-glyceraldehyde 3-phosphate
Step 5 of 5: Pyruvate kinase, cytosolic isozyme, UniProt Q42806, EC 2.7.1.40
  pyruvate + ATP = phosphoenolpyruvate + ADP + H(+) [RHEA:18157]
  Cofactors: Mg(2+), K(+)
  Location: Cytoplasm
